Pathway figure: Multi-target promising compounds for prostate cancer (PCa) treatment
Paper: Targeting Prostate Cancer Metabolism Through Transcriptional and Epigenetic Modulation: A Multi-Target Approach to Therapeutic Innovation. Pedro Juan Espitia-Pérez, et al. Int J Mol Sci. 2025 Jul;26(13). PMC12249962, F3
Possible Homo sapiens genes, matched automatically to the figure's text: ACSL1, HK1, HK2, LDHA, FASN, ACLY

Caption: Summary of multi-target promising compounds for prostate cancer (PCa) treatment. Compounds are color-coded based on their predominant metabolic or regulatory activity: blue-labeled compounds act on key enzymes of the glycolytic pathway; yellow-labeled compounds modulate enzymes involved in lipid metabolism; green-labeled compounds exert dual activity by targeting both glycolytic and lipid metabolic pathways. Purple-labeled compounds are linked to epigenetic regulation. Compounds such as ALCAR (brown label) represent substrate-modulating or broad-spectrum agents with multi-target potential, whose mechanisms require further elucidation. Met, histone methylation; Lac, histone lactylation; SAM, S-adenosylmethionine. * Indicates synthetic multi-target compound
